RHEA:57988: ginsenoside 20-O-glucosyltransferase

Enzyme classification: EC 2.4.1.363, ginsenoside 20-O-glucosyltransferase
Equation: (20S)-ginsenoside Rh2 + UDP-alpha-D-glucose = (20S)-ginsenoside F2 + UDP + H(+)
Left side:
- (20S)-ginsenoside Rh2: CHEBI:77147; formula C36H62O8, charge 0; SMILES CC(C)=CCC[C@](C)(O)[C@H]1CC[C@]2(C)[C@@H]1[C@H](O)C[C@@H]1[C@@]3(C)CC[C@H](O[C@@H]4O[C@H](CO)[C@@H](O)[C@H](O)[C@H]4O)C(C)(C)[C@@H]3CC[C@]12C
- UDP-alpha-D-glucose [UDP-α-D-glucose(2−)]: CHEBI:58885; formula C15H22N2O17P2, charge -2; SMILES O=c1ccn([C@@H]2O[C@H](COP(=O)([O-])OP(=O)([O-])O[C@H]3O[C@H](CO)[C@@H](O)[C@H](O)[C@H]3O)[C@@H](O)[C@H]2O)c(=O)[nH]1
Right side:
- (20S)-ginsenoside F2 [ginsenoside F2]: CHEBI:77145; formula C42H72O13, charge 0; SMILES CC(C)=CCC[C@](C)(O[C@@H]1O[C@H](CO)[C@@H](O)[C@H](O)[C@H]1O)[C@H]1CC[C@]2(C)[C@@H]1[C@H](O)C[C@@H]1[C@@]3(C)CC[C@H](O[C@@H]4O[C@H](CO)[C@@H](O)[C@H](O)[C@H]4O)C(C)(C)[C@@H]3CC[C@]12C
- UDP [UDP(3−)]: CHEBI:58223; formula C9H11N2O12P2, charge -3; SMILES O=c1ccn([C@@H]2O[C@H](COP(=O)([O-])OP(=O)([O-])[O-])[C@@H](O)[C@H]2O)c(=O)[nH]1
- H(+) [hydron]: CHEBI:15378; formula H, charge 1; SMILES [H+]
Reaction SMILES (left to right): [H][C@]12C[C@@H](O)[C@]3([H])[C@@]([H])([C@@](C)(O)CCC=C(C)C)CC[C@@]3(C)[C@]1(C)CC[C@@]1([H])C(C)(C)[C@@H](O[C@@H]3O[C@H](CO)[C@@H](O)[C@H](O)[C@H]3O)CC[C@]21C.O=C1C=CN([C@@H]2O[C@H](COP(=O)([O-])OP(=O)([O-])O[C@H]3O[C@H](CO)[C@@H](O)[C@H](O)[C@H]3O)[C@@H](O)[C@H]2O)C(=O)N1>>[H][C@]12C[C@@H](O)[C@]3([H])[C@@]([H])([C@](C)(CCC=C(C)C)O[C@@H]4O[C@H](CO)[C@@H](O)[C@H](O)[C@H]4O)CC[C@@]3(C)[C@]1(C)CC[C@@]1([H])C(C)(C)[C@@H](O[C@@H]3O[C@H](CO)[C@@H](O)[C@H](O)[C@H]3O)CC[C@]21C.O=C1C=CN([C@@H]2O[C@H](COP(=O)([O-])OP(=O)([O-])[O-])[C@@H](O)[C@H]2O)C(=O)N1.[H+]
Status: approved, chemically balanced.
Cross-references: MetaCyc RXN-19703

Enzymes curated in Swiss-Prot (1 proteins, 1 organisms):
- Panax ginseng (Korean ginseng): UGT1, UDP-glycosyltransferase 1 (A0A068J840; physiological direction left-to-right; experimental; PMID:26032089)

Literature: PMID:24603359, PMID:26032089
